# Ephrins
Organism: Homo sapiens
Source: HGNC, mainclass

Members (8):
EFNA1, EFNA2, EFNA3, EFNA4, EFNA5, EFNB1, EFNB2, EFNB3